EC 4.2.1.65: 3-Cyanoalanine hydratase (BRENDA)
Reaction: L-asparagine = 3-cyanoalanine + H2O
Class: Lyases > Carbon-oxygen lyases > Hydro-lyases
Synonyms: Hydratase, beta-cyanoalanine, beta-Cyanoalanine hydrolase, Hydrolase, beta-cyanoalanine, beta-Cyanoalanine hydratase, Beta-CNAla hydrolase, Beta-CNA nitrilase, Nit4, Ala(CN) hydratase
KEGG pathways: Biosynthesis of secondary metabolites; Cyanoamino acid metabolism
MetaCyc pathways: cyanide detoxification I

Protein:
- Lupinus angustifolius, Sorghum bicolor, Priestia megaterium [Castric 1972, Castric 1969]
- 13; Pseudomonas sp., Pseudomonas sp. 13 [Yanase 1983, Yanase 1982]
- NIT4A (Q5QGZ8) (cultivar Azuro); Lupinus angustifolius [Piotrowski 2006]

Natural substrates and products:
- beta-Cyano-L-alanine + H2O -> ? (cyanide assimilation); Pseudomonas sp., Pseudomonas sp. 13, Priestia megaterium [Yanase 1983, Castric 1969]
- beta-Cyano-L-alanine + H2O -> L-Asparagine (enzyme involved in the cyanide detoxification pathway); Lupinus angustifolius [Piotrowski 2006]

Substrates and products:
- beta-Cyano-L-alanine + H2O -> L-Asparagine; Sorghum bicolor, Lupinus angustifolius, Priestia megaterium [Castric 1972, Castric 1969, Piotrowski 2006]
- beta-Cyano-L-alanine + H2O -> L-Asparagine (highly specific for beta-cyano-L-alanine); Pseudomonas sp., Pseudomonas sp. 13 [Yanase 1983]
- beta-Cyano-L-alanine + H2O -> L-Asparagine (highly specific for beta-cyano-L-alanine; product: asparagine is subsequently degraded to aspartic acid and ammonia); Pseudomonas sp., Pseudomonas sp. 13 [Yanase 1982]

Inhibitors (-):
- 2,2'-dipyridyl (poor); Pseudomonas sp. [Yanase 1983]
- Ag+ (the inhibitory effect of metal ions is decreased in presence of 2-mercaptoethanol); Pseudomonas sp. [Yanase 1983]
- AgNO3; Lupinus angustifolius [Castric 1972]
- Cd2+ (the inhibitory effect of metal ions is decreased in presence of 2-mercaptoethanol); Pseudomonas sp. [Yanase 1983]
- Cu2+ (the inhibitory effect of metal ions is decreased in presence of 2-mercaptoethanol); Pseudomonas sp. [Yanase 1983]
- HgCl2; Lupinus angustifolius [Castric 1972]
- HgCl2 (the inhibitory effect of metal ions is decreased in presence of 2-mercaptoethanol); Pseudomonas sp. [Yanase 1983]
- iodoacetic acid; Lupinus angustifolius [Castric 1972]
- iodoacetic acid (poor); Pseudomonas sp. [Yanase 1983]
- Mersalyl acid; Pseudomonas sp. [Yanase 1983]
- N-ethylmaleimide; Lupinus angustifolius [Castric 1972]
- N-ethylmaleimide (poor); Pseudomonas sp. [Yanase 1983]
- NaCN; Lupinus angustifolius [Castric 1972]
- NaF (poor); Pseudomonas sp. [Yanase 1983]
- NaNO2 (poor); Pseudomonas sp. [Yanase 1983]
- p-chloromercuribenzoate; Pseudomonas sp. [Yanase 1983]
- p-chloromercuriphenyl sulfonic acid; Pseudomonas sp. [Yanase 1983]
- Zn(CH3COO)2; Lupinus angustifolius [Castric 1972]

KM:
- 2 mM for Beta-cyano-L-alanine; Lupinus angustifolius [Castric 1972]
- 83 mM for Beta-cyano-L-alanine; Pseudomonas sp. [Yanase 1983]

Specific activity:
- 0.371 µmol/min/mg; Sorghum bicolor, Lupinus angustifolius [Castric 1972]
- 54.7 µmol/min/mg; Pseudomonas sp. [Yanase 1983]

Localisation:
- soluble; Lupinus angustifolius [Castric 1972]

Source tissue:
- cotyledon; Lupinus angustifolius [Castric 1972]
- root; Lupinus angustifolius [Castric 1972]
- seedling; Lupinus angustifolius [Castric 1972, Piotrowski 2006]
- shoot; Lupinus angustifolius [Castric 1972]

Subunits:
- x * 35000, SDS-PAGE; Pseudomonas sp. [Yanase 1983]

Molecular weight:
- 1000000 Da (gel filtration); Pseudomonas sp. [Yanase 1983]
- 35000 Da (x * 35000, SDS-PAGE); Pseudomonas sp. [Yanase 1983]
- 400000-500000 Da (gel filtration); Lupinus angustifolius [Castric 1972]

pH optimum:
- 8; Lupinus angustifolius [Castric 1972]
- 9.5; Pseudomonas sp. [Yanase 1983]

pH range:
- 6.5-9; Lupinus angustifolius [Castric 1972]
- 7-11; Pseudomonas sp. [Yanase 1983]

Temperature optimum:
- 55 °C; Pseudomonas sp. [Yanase 1983]

Temperature range:
- 20-65 °C; Pseudomonas sp. [Yanase 1983]

pH stability:
- 7-11 (in presence of 2-mercaptoethanol); Pseudomonas sp. [Yanase 1983]

Thermal stability:
- 60 °C (up to, 10 min); Pseudomonas sp. [Yanase 1983]

Stability:
- not stabilized by rapid freezing in liquid nitrogen, storage at 4 or -20¦C with mercaptoethanol, dithiothreitol, beta-cyano-L-alanine or asparagine; Pseudomonas sp. [Yanase 1982]
- stabilized as ammonium sulfate precipitate; Pseudomonas sp. [Yanase 1982]
- very unstable, dithiothreitol, GSH and 2-mercaptoethanol protect; Pseudomonas sp. [Yanase 1983]

Storage:
- -20°C, 10% glycerol, 10-15% loss of activity after 5 days; Pseudomonas sp. [Yanase 1982]

Cloning:
- expression in Escherichia coli; Lupinus angustifolius [Piotrowski 2006]

Names used:
- Ala(CN) hydratase; Lupinus angustifolius [Piotrowski 2006]
- Nit4; Lupinus angustifolius [Piotrowski 2006]

References:
[Yanase 1983] Yanase, H.; Sakai, T.; Tonomura, K. Metabolism of nitriles in microorganisms. Part V. Purification, crystallization and some properties of beta-cyano-L-alanine-degrading enzyme in Pseudomonas sp. 13 (1983), Agric. Biol. Chem., 47, 473-482.
[Yanase 1982] Yanase, H.; Sakai, T.; Tonomura, K. Microbial utilization of beta-cyano-L-alanine by Pseudomonas sp. 13 (1982), Agric. Biol. Chem., 46, 2925-2932.
[Castric 1972] Castric, P.A.; Farnden, J.F.; Conn, E.E. Cyanide metabolism in higher plants. V. The formation of asparagine from beta-cyanoalanine (1972), Arch. Biochem. Biophys., 152, 62-69.
[Castric 1969] Castric, P.A.; Strovel, G.A. Cyanide metabolism by Bacillus megaterium (1969), J. Biol. Chem., 244, 4089-4094.
[Piotrowski 2006] Piotrowski, M.; Volmer, J.J. Cyanide metabolism in higher plants: cyanoalanine hydratase is a NIT4 homolog (2006), Plant Mol. Biol., 61, 111-122.